Reaction: YhaV endonuclease degradation substrate mRNA (MNXM22473) = 2 ssRNAs (MNXM733352)
Not balanced or not checked.
Compounds:
- YhaV endonuclease degradation substrate mRNA (MNXM22473; metacycM:YHAV-DEGRADATION-SUBSTRATE-MRNA)
- ssRNAs (MNXM733352; seedM:cpd28540), C15H21O22P4*5, charge -4, SMILES [*]OP(=O)([O-])OC[C@H]1O[C@@H]([*])[C@H](O)[C@@H]1OP(=O)([O-])OC[C@H]1O[C@@H]([*])[C@H](O)[C@@H]1OP(=O)([O-])OC[C@H]1O[C@@H]([*])[C@H](O)[C@@H]1OP(=O)([O-])O[*]

The same reaction in each source database:
- ModelSEED: YHAV-DEGRADATION-SUBSTRATE-MRNA = 2 ssRNAs

Names: RXN0-6528.c; Physarum polycephalum ribonuclease
EC numbers: 3.1.26.1 (Physarum polycephalum ribonuclease)
Source identifiers: ModelSEED rxn26427
MetaNetX MNXR177742
